One subsystem of iECW_1372, a genome-scale metabolic model of Escherichia coli W: 52 reactions and 15 genes.

reaction | equation | compartment | EC | gene rule | PMID
Acyl-CoA dehydrogenase (butanoyl-CoA) | Butanoyl-CoA + FAD <=> Crotonoyl-CoA + FADH2 | cytosol | 1.3.99.3, 1.3.8.1, 1.3.99.-, 1.3.3.6, 1.3.8.7 | fadE [ECW_m0241] | -
3-hydroxyacyl-CoA dehydratase (3-hydroxybutanoyl-CoA) | (S)-3-Hydroxybutanoyl-CoA <=> Crotonoyl-CoA + H2O | cytosol | 4.2.1.150, 4.2.1.17, 4.2.1.55 | fadB [ECW_m4146] or fadJ [ECW_m2529] | -
Acyl-CoA dehydrogenase (hexanoyl-CoA) | FAD + Hexanoyl-CoA (n-C6:0CoA) <=> FADH2 + Trans-Hex-2-enoyl-CoA | cytosol | 1.3.99.3 | fadE [ECW_m0241] | -
3-hydroxyacyl-CoA dehydratase (3-hydroxyhexanoyl-CoA) | (S)-3-Hydroxyhexanoyl-CoA <=> H2O + Trans-Hex-2-enoyl-CoA | cytosol | 4.2.1.17, 4.2.1.74 | fadB [ECW_m4146] or fadJ [ECW_m2529] | -
Acyl-CoA dehydrogenase (octanoyl-CoA) | FAD + Octanoyl-CoA (n-C8:0CoA) <=> FADH2 + Trans-Oct-2-enoyl-CoA | cytosol | 1.3.99.3, 1.3.99.-, 1.3.3.6, 1.3.8.8, 1.3.8.7 | fadE [ECW_m0241] | -
3-hydroxyacyl-CoA dehydratase (3-hydroxyoctanoyl-CoA) | (S)-3-Hydroxyoctanoyl-CoA <=> H2O + Trans-Oct-2-enoyl-CoA | cytosol | 4.2.1.17, 4.2.1.74 | fadB [ECW_m4146] or fadJ [ECW_m2529] | -
Acyl-CoA dehydrogenase (decanoyl-CoA) | Decanoyl-CoA (n-C10:0CoA) + FAD <=> Trans-Dec-2-enoyl-CoA + FADH2 | cytosol | 1.3.99.3 | fadE [ECW_m0241] | -
3-hydroxyacyl-CoA dehydratase (3-hydroxydecanoyl-CoA) | (S)-3-Hydroxydecanoyl-CoA <=> Trans-Dec-2-enoyl-CoA + H2O | cytosol | 4.2.1.17, 4.2.1.74 | fadB [ECW_m4146] or fadJ [ECW_m2529] | -
Acyl-CoA dehydrogenase (dodecanoyl-CoA) | Dodecanoyl-CoA (n-C12:0CoA) + FAD <=> Trans-Dodec-2-enoyl-CoA + FADH2 | cytosol | 1.3.99.3, 1.3.99.-, 1.3.3.6, 1.3.8.8, 1.3.8.7 | fadE [ECW_m0241] | -
3-hydroxyacyl-CoA dehydratase (3-hydroxydodecanoyl-CoA) | (S)-3-Hydroxydodecanoyl-CoA <=> Trans-Dodec-2-enoyl-CoA + H2O | cytosol | 4.2.1.17, 4.2.1.74 | fadB [ECW_m4146] or fadJ [ECW_m2529] | -
Acyl-CoA dehydrogenase (tetradecanoyl-CoA) | FAD + Tetradecanoyl-CoA (n-C14:0CoA) <=> FADH2 + Trans-Tetradec-2-enoyl-CoA | cytosol | 1.3.99.3, 1.3.8.9, 1.3.99.-, 1.3.3.6, 1.3.8.8, 1.3.8.7 | fadE [ECW_m0241] | -
3-cis-2-trans-enoyl-CoA isomerase | Tetradecenoyl-CoA (n-C14:1CoA) <=> Trans-Tetradec-2-enoyl-CoA | cytosol | 5.3.3.8 | fadB [ECW_m4146] | -
3-hydroxyacyl-CoA dehydratase (3-hydroxytetradecanoyl-CoA) | (S)-3-Hydroxytetradecanoyl-CoA <=> H2O + Trans-Tetradec-2-enoyl-CoA | cytosol | 4.2.1.17, 4.2.1.74 | fadB [ECW_m4146] or fadJ [ECW_m2529] | -
Acyl-CoA dehydrogenase (octadecanoyl-CoA) | FAD + Stearoyl-CoA (n-C18:0CoA) <=> FADH2 + Trans-Octadec-2-enoyl-CoA | cytosol | - | fadE [ECW_m0241] | -
3-cis-2-trans-enoyl-CoA isomerase | Octadecenoyl-CoA (n-C18:1CoA) <=> Trans-Octadec-2-enoyl-CoA | cytosol | 5.3.3.8 | fadB [ECW_m4146] | -
3-hydroxyacyl-CoA dehydratase (3-hydroxyoctadecanoyl-CoA) | (S)-3-Hydroxyoctadecanoyl-CoA <=> H2O + Trans-Octadec-2-enoyl-CoA | cytosol | 4.2.1.134, 4.2.1.17 | fadB [ECW_m4146] or fadJ [ECW_m2529] | -
3-cis-2-trans-enoyl-CoA isomerase | Hexadecenoyl-CoA (n-C16:1CoA) <=> Trans-Hexadec-2-enoyl-CoA | cytosol | 5.3.3.8 | fadB [ECW_m4146] | -
Acyl-CoA dehydrogenase (hexadecanoyl-CoA) | FAD + Palmitoyl-CoA (n-C16:0CoA) <=> FADH2 + Trans-Hexadec-2-enoyl-CoA | cytosol | 1.3.99.3, 1.3.8.9, 1.3.99.-, 1.3.3.6, 1.3.8.8, 1.3.8.7 | fadE [ECW_m0241] | -
3-hydroxyacyl-CoA dehydratase (3-hydroxyhexadecanoyl-CoA) | (S)-3-Hydroxyhexadecanoyl-CoA <=> H2O + Trans-Hexadec-2-enoyl-CoA | cytosol | 4.2.1.17, 4.2.1.74 | fadB [ECW_m4146] or fadJ [ECW_m2529] | -
3-cis-2-trans-enoyl-CoA isomerase | Tetradecenoyl-CoA (n-C14:1CoA) => Trans-Tetradec-2-enoyl-CoA | cytosol | 5.3.3.8 | tar [ECW_m2062] | -
3-cis-2-trans-enoyl-CoA isomerase | Octadecenoyl-CoA (n-C18:1CoA) => Trans-Octadec-2-enoyl-CoA | cytosol | 5.3.3.8 | tar [ECW_m2062] | -
3-cis-2-trans-enoyl-CoA isomerase | Hexadecenoyl-CoA (n-C16:1CoA) => Trans-Hexadec-2-enoyl-CoA | cytosol | 5.3.3.8 | tar [ECW_m2062] | -
Acetyl-CoA C-acetyltransferase | 2 Acetyl-CoA <=> Acetoacetyl-CoA + CoA | cytosol | 2.3.1.9 | fadI [ECW_m2530] or fadA [ECW_m4145] | -
3-hydroxyacyl-CoA dehydrogenase (acetoacetyl-CoA) | Acetoacetyl-CoA + H+ + NADH <=> (S)-3-Hydroxybutanoyl-CoA + NAD+ | cytosol | 1.1.1.35 | fadB [ECW_m4146] or fadJ [ECW_m2529] | -
3-hydroxyacyl-CoA dehydrogenase (acetoacetyl-CoA) | (S)-3-Hydroxybutanoyl-CoA + NAD+ => Acetoacetyl-CoA + H+ + NADH | cytosol | 1.1.1.35 | tar [ECW_m2062] or fadJ [ECW_m2529] | -
Acetyl-CoA C-acyltransferase (butanoyl-CoA) (r) | Acetyl-CoA + Butanoyl-CoA <=> 3-Oxohexanoyl-CoA + CoA | cytosol | 2.3.1.9, 2.3.1.16 | fadI [ECW_m2530] or fadA [ECW_m4145] | -
3-hydroxyacyl-CoA dehydrogenase (3-oxohexanoyl-CoA) | 3-Oxohexanoyl-CoA + H+ + NADH <=> (S)-3-Hydroxyhexanoyl-CoA + NAD+ | cytosol | 1.1.1.35, 1.1.1.211 | fadB [ECW_m4146] or fadJ [ECW_m2529] | -
3-hydroxyacyl-CoA dehydrogenase (3-oxohexanoyl-CoA) | (S)-3-Hydroxyhexanoyl-CoA + NAD+ => 3-Oxohexanoyl-CoA + H+ + NADH | cytosol | 1.1.1.35, 1.1.1.211 | tar [ECW_m2062] or fadJ [ECW_m2529] | -
Acetyl-CoA C-acyltransferase (hexanoyl-CoA) (r) | Acetyl-CoA + Hexanoyl-CoA (n-C6:0CoA) <=> 3-Oxooctanoyl-CoA + CoA | cytosol | 2.3.1.9 | fadI [ECW_m2530] or fadA [ECW_m4145] | -
3-hydroxyacyl-CoA dehydrogenase (3-oxooctanoyl-CoA) | 3-Oxooctanoyl-CoA + H+ + NADH <=> (S)-3-Hydroxyoctanoyl-CoA + NAD+ | cytosol | 1.1.1.35, 1.1.1.211 | fadB [ECW_m4146] or fadJ [ECW_m2529] | -
3-hydroxyacyl-CoA dehydrogenase (3-oxooctanoyl-CoA) | (S)-3-Hydroxyoctanoyl-CoA + NAD+ => 3-Oxooctanoyl-CoA + H+ + NADH | cytosol | 1.1.1.35, 1.1.1.211 | fadJ [ECW_m2529] or tar [ECW_m2062] | -
Acetyl-CoA C-acyltransferase (octanoyl-CoA) (r) | Acetyl-CoA + Octanoyl-CoA (n-C8:0CoA) <=> 3-Oxodecanoyl-CoA + CoA | cytosol | 2.3.1.9, 2.3.1.16 | fadI [ECW_m2530] or fadA [ECW_m4145] | -
3-hydroxyacyl-CoA dehydrogenase (3-oxodecanoyl-CoA) | 3-Oxodecanoyl-CoA + H+ + NADH <=> (S)-3-Hydroxydecanoyl-CoA + NAD+ | cytosol | 1.1.1.35, 1.1.1.211 | fadB [ECW_m4146] or fadJ [ECW_m2529] | -
3-hydroxyacyl-CoA dehydrogenase (3-oxodecanoyl-CoA) | (S)-3-Hydroxydecanoyl-CoA + NAD+ => 3-Oxodecanoyl-CoA + H+ + NADH | cytosol | 1.1.1.35, 1.1.1.211 | tar [ECW_m2062] or fadJ [ECW_m2529] | -
Acetyl-CoA C-acyltransferase (decanoyl-CoA) (r) | Acetyl-CoA + Decanoyl-CoA (n-C10:0CoA) <=> 3-Oxododecanoyl-CoA + CoA | cytosol | 2.3.1.9 | fadI [ECW_m2530] or fadA [ECW_m4145] | -
3-hydroxyacyl-CoA dehydrogenase (3-oxododecanoyl-CoA) | 3-Oxododecanoyl-CoA + H+ + NADH <=> (S)-3-Hydroxydodecanoyl-CoA + NAD+ | cytosol | 1.1.1.35, 1.1.1.211 | fadB [ECW_m4146] or fadJ [ECW_m2529] | -
3-hydroxyacyl-CoA dehydrogenase (3-oxododecanoyl-CoA) | (S)-3-Hydroxydodecanoyl-CoA + NAD+ => 3-Oxododecanoyl-CoA + H+ + NADH | cytosol | 1.1.1.35, 1.1.1.211 | tar [ECW_m2062] or fadJ [ECW_m2529] | -
Acetyl-CoA C-acyltransferase (dodecanoyl-CoA) (r) | Acetyl-CoA + Dodecanoyl-CoA (n-C12:0CoA) <=> 3-Oxotetradecanoyl-CoA + CoA | cytosol | 2.3.1.9, 2.3.1.16 | fadI [ECW_m2530] or fadA [ECW_m4145] | -
3-hydroxyacyl-CoA dehydrogenase (3-oxotetradecanoyl-CoA) | 3-Oxotetradecanoyl-CoA + H+ + NADH <=> (S)-3-Hydroxytetradecanoyl-CoA + NAD+ | cytosol | 1.1.1.35, 1.1.1.211 | fadB [ECW_m4146] or fadJ [ECW_m2529] | -
3-hydroxyacyl-CoA dehydrogenase (3-oxotetradecanoyl-CoA) | (S)-3-Hydroxytetradecanoyl-CoA + NAD+ => 3-Oxotetradecanoyl-CoA + H+ + NADH | cytosol | 1.1.1.35, 1.1.1.211 | tar [ECW_m2062] or fadJ [ECW_m2529] | -
Acetyl-CoA C-acyltransferase (tetradecanoyl-CoA) (r) | Acetyl-CoA + Tetradecanoyl-CoA (n-C14:0CoA) <=> 3-Oxohexadecanoyl-CoA + CoA | cytosol | 2.3.1.9, 2.3.1.16, 2.3.1.155 | fadI [ECW_m2530] or fadA [ECW_m4145] | -
3-hydroxyacyl-CoA dehydrogenase (3-oxohexadecanoyl-CoA) | 3-Oxohexadecanoyl-CoA + H+ + NADH <=> (S)-3-Hydroxyhexadecanoyl-CoA + NAD+ | cytosol | 1.1.1.35, 1.1.1.211 | fadB [ECW_m4146] or fadJ [ECW_m2529] | -
3-hydroxyacyl-CoA dehydrogenase (3-oxohexadecanoyl-CoA) | (S)-3-Hydroxyhexadecanoyl-CoA + NAD+ => 3-Oxohexadecanoyl-CoA + H+ + NADH | cytosol | 1.1.1.35, 1.1.1.211 | tar [ECW_m2062] or fadJ [ECW_m2529] | -
Acetyl-CoA acyltransferase (hexadecanoyl-CoA), (r) | 3-Oxooctadecanoyl-CoA + CoA <=> Acetyl-CoA + Palmitoyl-CoA (n-C16:0CoA) | cytosol | - | fadI [ECW_m2530] or fadA [ECW_m4145] | -
Acetyl-CoA carboxylase | Acetyl-CoA + ATP + Bicarbonate => ADP + H+ + Malonyl CoA + Phosphate | cytosol | 6.4.1.2 | accA [ECW_m0181] and accD [ECW_m2505] and accB [ECW_m3521] and accC [ECW_m3522] | -
Malonyl-CoA-ACP transacylase | Acyl carrier protein + Malonyl CoA <=> CoA + Malonyl-[acyl-carrier protein] | cytosol | 2.3.1.85, 2.3.1.86, 2.3.1.0, 2.3.1.39, 2.3.1.- | acpP [ECW_m1202] and fabD [ECW_m1200] | -
Beta-ketoacyl-ACP synthase | Acetyl-ACP + H+ + Malonyl-[acyl-carrier protein] => Acyl carrier protein + Acetoacetyl-ACP + CO2 | cytosol | 2.3.1.180, 2.3.1.85, 2.3.1.86, 2.3.1.179, 2.3.1.-, 2.3.1.41 | fabB [ECW_m2512] or fabF [ECW_m1203] | -
Acetyl-CoA ACP transacylase | Acyl carrier protein + Acetyl-CoA <=> Acetyl-ACP + CoA | cytosol | 2.3.1.180, 2.3.1.85, 2.3.1.86, 2.3.1.179, 2.3.1.-, 2.3.1.38, 2.3.1.41 | acpP [ECW_m1202] and fabH [ECW_m1199] | -
Beta-ketoacyl-ACP synthase (2) | Acetyl-CoA + H+ + Malonyl-[acyl-carrier protein] => Acetoacetyl-ACP + CO2 + CoA | cytosol | 2.3.1.180 | fabH [ECW_m1199] | -
Malonyl-ACP decarboxylase | H+ + Malonyl-[acyl-carrier protein] => Acetyl-ACP + CO2 | cytosol | 4.1.1.87 | fabB [ECW_m2512] | -
3-hydroxyacyl-CoA dehydrogenase (3-oxooctadecanoyl-CoA), peroxisomal | 3-Oxooctadecanoyl-CoA + H+ + NADH <=> (S)-3-Hydroxyoctadecanoyl-CoA + NAD+ | cytosol | 1.1.1.35 | fadB [ECW_m4146] or fadJ [ECW_m2529] | -
3-hydroxyacyl-CoA dehydrogenase (3-oxooctadecanoyl-CoA) | (S)-3-Hydroxyoctadecanoyl-CoA + NAD+ => 3-Oxooctadecanoyl-CoA + H+ + NADH | cytosol | 1.1.1.35 | tar [ECW_m2062] or fadJ [ECW_m2529] | -

Subsystem: Membrane Lipid Metabolism